Aspartate biosynthesis in Acetobacter tropicalis
Subsystem of Ankrah2021 - Genome scale metabolic model of Drosophila gut microbe Acetobacter tropicalis (BioModels MODEL2002040004), a genome-scale metabolic model of Acetobacter tropicalis. It holds 2 reactions and 6 genes.

1. Aspartate transaminase, EC 2.6.1.1
   L-Glutamate + Oxaloacetate ⇌ 2-Oxoglutarate + L-Aspartate  (cytoplasm)
   Genes: AtDm6_3252 or AtDm6_2107 or AtDm6_0793 or AtDm6_0676 or AtDm6_2108

2. L-asparaginase, EC 3.5.1.1
   L-Asparagine + H2O → L-Aspartate + Ammonium  (cytoplasm)
   Genes: AtDm6_0556

Genes: AtDm6_3252, AtDm6_2107, AtDm6_0793, AtDm6_0676, AtDm6_2108, AtDm6_0556